# Pyridafenthion
KEGG compound C18762
Also called: Pyridaphenthion

Properties:
* Formula: C14H17N2O4PS
* Exact mass: 340.0647
* Mol weight: 340.3345

Classification:
* Pesticides > Pesticides > Insecticides > Organophosphorus insecticides

Cross-references:
* CAS: 119-12-0
* PubChem: 124489436
* ChEBI: 38881
